Pathway figure: Model for eEF1A-mediated protection of tRNAVal(AAC) from RTD degradation
Paper: Maf1-mediated repression of RNA polymerase III transcription inhibits tRNA degradation via RTD pathway. Tomasz W. Turowski, et al. RNA. 2012 Oct;18(10):1823-1832. PMC3446706, F6
Candidate Homo sapiens genes, from OCR of the figure and alias matching: MAF1

Caption: Model for eEF1A-mediated protection of tRNAVal(AAC) from RTD degradation. Mature, hypomodified tRNAVal(AAC) pool is aminoacylated by valyl-tRNA synthetase, bound by eEF1A, and delivered to ribosomes. A shift to restrictive conditions results in degradation of hypomodified tRNAVal(AAC) by RTD pathway. It is unknown whether hypomodified tRNA can be efficiently charged and if it could be degraded prior to aminoacylation. Nevertheless, elevated population of eEF1A molecules favors their binding to tRNAVal(AAC) and prevents tRNAVal(AAC) interacting with nucleases. Increased availability of tRNA-free eEF1A molecules may be achieved by increased expression of TEF1 gene or decreased global tRNA synthesis by Pol III inhibition.
